A drug

Properties:
Formula: (C14H20NO14S. Na)n

Efficacy:
Analgesic, Anti-inflammatory, Corneal protection

Name of this drug: Chondroitin sulfate sodium (JAN)
KEGG drug D04078
Also called: Chondron (TN)

Classification:
Anatomical Therapeutic Chemical (ATC) classification > M MUSCULO-SKELETAL SYSTEM > M01 ANTIINFLAMMATORY AND ANTIRHEUMATIC PRODUCTS > M01A ANTIINFLAMMATORY AND ANTIRHEUMATIC PRODUCTS, NON-STEROIDS > M01AX Other antiinflammatory and antirheumatic agents, non-steroids > M01AX25 Chondroitin sulfate
Therapeutic category of drugs in Japan > 1  Agents affecting nervous system and sensory organs > 13  Agents affecting sensory organs > 131  Ophthalmic agents > 1319  Others
Therapeutic category of drugs in Japan > 3  Agents affecting metabolism > 39  Other agents affecting metabolism > 399  Miscellaneous > 3991  Chondroitins
Classification of Japanese OTC drugs > Agents for nervous and sensory systems > 08 Other drugs for nervous and sensory organs
Classification of Japanese OTC drugs > Nourishing tonics and health supplements > 48 Other nourishing tonics and health supplements
Classification of Japanese OTC drugs > Agents for ophthalmologic use > 62 General eye drops
Classification of Japanese OTC drugs > Agents for ophthalmologic use > 65 Artificial tear
Risk category of Japanese OTC drugs > Third-class OTC drugs > Inorganic and organic chemicals > Chondroitin sulfate A

Comment:
Component of Kashowadol (TN), Chondron napha (TN), Mucofadin (TN), Mucotear (TN)
Therapeutic category: 1319 3991
ATC code: M01AX25
Chemical structure group: DG00762
Product (DG00762): D04078<JP>
Product (mixture): D04011<JP> D07632<JP>

Cross-references:
PubChem: 47206034
